Organism: Mus musculus

Receptors in cell-cell communication lists:
- Ptdss1 (Phosphatidylserine synthase 1): listed by Baccin 2020, OmniPath ligrecextra; most lists have ligand and receptor the other way round; membrane ligand; curators' verdict: irrelevant; PMID 10811223

Ligand: Jmjd6
Protein name: Bifunctional arginine demethylase and lysyl-hydroxylase JMJD6